Possible Homo sapiens genes, matched automatically to the figure's text: ABCA1, LDLR, ABCG1

Caption: Reverse cholesterol transport pathway. Reverse cholesterol transport is the pathway by which tissue macrophages avoid toxic cholesterol overload. Cellular uptake of cholesterol from low-density lipoprotein (LDL) particles or oxidized LDL (oxLDL) particles via the LDL receptor (LDLR) or scavenger receptors (SRs), respectively, inhibits sterol response element–binding protein 2 (SREBP2) and activates liver X receptors (LXRs). The LXRs promote compensatory cholesterol efflux by upregulating ATP-binding cassette transporters A1 and G1 (ABCA1 and ABCG1, respectively). ABCA1 and ABCG1 together increase mobilization of cellular cholesterol to high-density lipoprotein (HDL) particles in the extracellular space. Plasma HDL delivers cholesterol to hepatocytes, where it is internalized via scavenger receptor BI (SR-BI). Cholesterol cleared from the plasma is then exported to the biliary system and from there to the intestinal lumen, where it can be excreted from the host. Apo B100 = apolipoprotein B 100; ApoA-1 = apolipoprotein A-I.
Paper: A New Frontier in Immunometabolism. Cholesterol in Lung Health and Disease. Michael B. Fessler. Ann Am Thorac Soc. 2017 Nov;14(Suppl 5):S399-S405. PMC5711269, F1
Pathway figure: Reverse cholesterol transport pathway
